P2X1
Class: ligand-gated ion channel
Family: P2X receptors
Genes: human P2RX1; mouse P2rx1; rat P2rx1

Ligands:
- Endogenous: ATP (agonist; pEC50 7.2; human; PMID 12213051)
- Approved drug: suramin (antagonist; pIC50 6.0; rat; PMID 12213051)
- αβ-meATP (agonist, full agonist, non-selective; human)
- BzATP (agonist, full agonist, non-selective; human)
- L-βγ-meATP (agonist, full agonist, non-selective; human)
- MRS 2219 (allosteric modulator, positive, selective; human; PMID 9632352)
- Ip5I (antagonist, non-selective; pIC50 8.5; human; PMID 10556935)
- MRS2159 (antagonist; pIC50 8.0; rat; PMID 11462975)
- NF023 (antagonist, non-selective; pIC50 6.7; human; PMID 10193905)
- NF279 (antagonist; pIC50 7.7; human; PMID 10963748)
- NF279 (antagonist; pIC50 7.3; human; PMID 10650169)
- NF449 (antagonist, non-selective; pIC50 6.3; human; PMID 15072843)
- TNP-ATP (antagonist, non-selective; pIC50 8.9; human; PMID 9614197)